# ZNF354A (zinc finger protein 354A)

Organism: Homo sapiens
Source: CollecTRI2
Regulator class: DNA-binding transcription factor
Content: signed links from curated resources and from text mining of abstracts (ExTRI2); counts in brackets are statements of an increase or a decrease

Activated targets (1):
- GSK3B (glycogen synthase kinase 3 beta): ExTRI2; PMID 16542646

Repressed targets (6):
- AURKB (aurora kinase B): ExTRI2; PMID 22245593
- BCL2 (BCL2 apoptosis regulator): ExTRI2; PMID 22245593
- CASP3 (caspase 3): ExTRI2; PMID 16542646
- CCNB1 (cyclin B1): ExTRI2; PMID 22245593
- CDK1 (cyclin dependent kinase 1): ExTRI2; PMID 22245593
- CENPE (centromere protein E): ExTRI2; PMID 22245593

Targets with no sign in the literature, given a negative sign by the database's default rules (2):
- BAX (BCL2 associated X, apoptosis regulator): ExTRI2; PMID 22245593
- BAK1 (BCL2 antagonist/killer 1): ExTRI2; PMID 22245593
